Regulator: STP2
Species: Saccharomyces cerevisiae S288C
Database: Saccharomyces Genome Database
Regulator gene: YHR006W, Stp2p

Targets (8):
- TIP1 (YBR067C), putative lipase: microarray RNA expression level
- GCV1 (YDR019C), glycine decarboxylase subunit T: microarray RNA expression level
- SMB1 (YER029C), mRNA splicing protein SMB1: microarray RNA expression level
- ARO9 (YHR137W), aromatic-amino-acid:2-oxoglutarate transaminase: microarray RNA expression level
- SYG1 (YIL047C), Syg1p: microarray RNA expression level
- CWP1 (YKL096W), Cwp1p: microarray RNA expression level
- YLR162W, uncharacterized protein: microarray RNA expression level
- RRT15 (YLR162W-A), Rrt15p: microarray RNA expression level
